Glycogen metabolism

Organism: Homo sapiens
Source: Reactome R-HSA-8982491; GO: glycogen metabolic process (GO:0005977)

Glycogen, a highly branched glucose polymer, is formed and broken down in most human tissues, but is most abundant in liver and muscle, where it serves as a major stored fuel. Glycogen metabolism has been studied in most detail in liver and skeletal muscle. Glycogen metabolism in other tissues has not been studied as extensively, and is thought to resemble the muscle process.
Glycogen synthesis involves five reactions. The first two, conversion of glucose 6-phosphate to glucose 1-phosphate and synthesis of UDP-glucose from glucose 1-phosphate and UTP, are shared with several other pathways. The next three reactions, the auto-catalyzed synthesis of a glucose oligomer on glycogenin, the linear extension of the glucose oligomer catalyzed by glycogen synthase, and the formation of branches catalyzed by glycogen branching enzyme, are unique to glycogen synthesis. Repetition of the last two reactions generates large, extensively branched glycogen polymers. The catalysis of glycogenin glucosylation and oligoglucose chain extension by distinct isozymes in liver and nonhepatic tissues allows them to be regulated independently (Agius 2008; Bollen et al. 1998; Roach et al. 2012).
Cytosolic glycogen breakdown occurs via the same chemical steps in all tissues but is separately regulated via tissue specific isozymes and signaling pathways that enable distinct physiological fates for glycogen in liver and other tissues. Glycogen phosphorylase, which can be activated by phosphorylase kinase, catalyzes the removal of glucose residues as glucose 1-phosphate from the ends of glycogen branches. The final four residues of each branch are removed in two steps catalyzed by debranching enzyme, and further glycogen phosphorylase activity completes the process of glycogen breakdown. The first glucose residue in each branch is released as free glucose; all other residues are released as glucose 1-phosphate. The latter molecule can be converted to glucose 6-phosphate in a step shared with other pathways (Villar-Palasi & Larner 1970; Hers 1976).
Glycogen can also be taken up into lysosomes, where it is normally broken done by the action of a single enzyme, lysosomal alpha-glucosidase (GAA) (Brown et al. 1970).
Evidence (PubMed): 22248338, 9806880, 18651836, 183599, 5264799, 4320262

Part of: Carbohydrate metabolism
Child pathways:
- Glycogen synthesis
- Glycogen breakdown (glycogenolysis)

Participating genes (sub-pathways included) (26): AGL, AKR1E2, CALM1, EPM2A, GAA, GBE1, GYG1, GYG2, GYS1, GYS2, NHLRC1, PGM1, PHKA1, PHKA2, PHKB, PHKG1, PHKG2, PPP1R3C, PYGB, PYGL, PYGM, RPS27A, UBA52, UBB, UBC, UGP2